Pathway: fatty acid biosynthesis
Organism: Persephonella marina (strain DSM 14350 / EX-H1)

Class: Lipid metabolism

Member: Acyl carrier protein, gene acpP (PERMA_0508), UniProt C0QUD3
  Location: Cytoplasm
  Function: Carrier of the growing fatty acid chain in fatty acid biosynthesis.
  Evidence for the pathway: by sequence model
Member: Beta-ketoacyl-[acyl-carrier-protein] synthase III, gene fabH (PERMA_0761), UniProt C0QPF4, EC 2.3.1.180
  malonyl-[ACP] + acetyl-CoA + H(+) = 3-oxobutanoyl-[ACP] + CO2 + CoA [RHEA:12080]
  Location: Cytoplasm
  Evidence for the pathway: by sequence model
